MNXR120706: reaction in the MetaNetX namespace

Reaction: stellatic aldehyde (MNXM165162) + a reduced flavin (MNXM728238) + O2 (MNXM735438) = stellatate (MNXM169134) + an oxidized flavin (MNXM729100) + H2O (WATER)
Not balanced or not checked.
Compounds:
- stellatic aldehyde (MNXM165162; metacycM:CPD-18555), C25H38O, charge 0, SMILES C=C(C)[C@H]1CC[C@]2(C)[C@@H]1CC[C@]1(C)C/C=C(\C=O)CC/C=C(\C)CC[C@H]12
- a reduced flavin (MNXM728238; chebi:62787), C12H11N4O2*, charge 0, SMILES [*]N1C2=CC(C)=C(C)C=C2NC2=C1NC(=O)NC2=O
- O2 (MNXM735438; chebi:15379), O2, charge 0, SMILES O=O
- stellatate (MNXM169134; chebi:167454), C25H37O2, charge -1, SMILES C=C(C)[C@H]1CC[C@]2(C)[C@@H]1CC[C@]1(C)C/C=C(\C(=O)[O-])CC/C=C(\C)CC[C@H]12
- an oxidized flavin (MNXM729100; chebi:60531), C12H8N4O2*, charge -1, SMILES [*]N1C2=CC(C)=C(C)C=C2N=C2C(=O)[N-]C(=O)N=C21
- H2O (WATER; mnx:WATER), H2O, charge 0, SMILES [H]O[H]
EC numbers: 1.14.14

The same reaction in each source database:
- MetaCyc RXN-17164: stellatic aldehyde + a reduced [NADPH-hemoprotein reductase] + dioxygen => stellatate + an oxidized [NADPH-hemoprotein reductase] + H2O + H+
